# O1c-O2b:*-C1y:P1b-P1b (part 1 of 2)
KEGG reaction class RC00005 (atom-type changes at the reaction centre, the different atoms and the matched atoms)

[Substrate-product pairs]
UDP / UDP-glucose
GDP / GDP-glucose
Dolichyl diphosphate / Dolichyl diphosphooligosaccharide
UDP / UDP-D-xylose
UDP / UDP-glucuronate
UDP / UDP-2,4-bis(acetamido)-2,4,6-trideoxy-beta-L-altropyranose
Glycoprotein phospho-D-mannose / Glycoprotein N-acetyl-D-glucosaminyl-phospho-D-mannose
UDP / UDP-alpha-D-galactose
UDP / UDP-6-sulfoquinovose
ADP / ADP-glucose
UDP / UDP-N-acetyl-alpha-D-glucosamine
GDP / GDP-mannose
NADP+ / Orthophosphate
Dolichyl phosphate / Dolichyl phosphate D-mannose
UDP / UDP-N,N'-diacetylbacillosamine
UDP / UDP-N-acetyl-D-galactosamine
UDP / UDP-L-rhamnose
UDP / UDP-L-Ara4FN
Undecaprenyl phosphate alpha-L-Ara4FN / di-trans,poly-cis-Undecaprenyl phosphate
Dolichyl phosphate / Dolichyl beta-D-glucosyl phosphate
UDP / UDP-2-acetamido-4-(D-alanylamino)-2,4,6-trideoxy-alpha-D-mannopyranose
UDP / UDP-2,3-diacetamido-2,3-dideoxy-alpha-D-glucuronate
GDP / GDP-L-fucose
UDP / UDP-N-acetyl-D-mannosaminouronate
NDP / NDP-glucose
dTDP / dTDP-4-acetamido-4,6-dideoxy-alpha-D-galactose
dTDP / dTDP-beta-L-daunosamine
Decaprenol phosphate / trans,octacis-Decaprenylphospho-beta-D-ribofuranose 5-phosphate
dTDP / dTDP-beta-L-rhodosamine
DNA / 5'-Phospho-DNA
dTDP / dTDP-D-olivose
dTDP / dTDP-beta-L-rhodinose
dTDP / dTDP-4-deoxy-4-thio-alpha-D-digitoxose
dTDP / dTDP-6-deoxy-D-allose
KDO2-lipid IVA / alpha-Kdo-(2->4)-alpha-Kdo-(2->6)-[4-P-L-Ara4N]-lipid IVA
Undecaprenyl phosphate alpha-L-Ara4N / di-trans,poly-cis-Undecaprenyl phosphate
dTDP / dTDP-L-oleandrose
dTDP / dTDP-D-desosamine
UDP / UDP-kanosamine
dTDP / dTDP-3,4-dioxo-2,6-dideoxy-D-glucose
dTDP / dTDP-D-mycarose
dTDP / dTDP-5-dimethyl-L-lyxose
UDP / UDP-2,4-diacetamido-2,4,6-trideoxy-beta-L-gulose
UDP / UDP-2,3-bis(3-hydroxytetradecanoyl)glucosamine
dTDP / dTDP-L-rhamnose
dTDP / dTDP-2-deoxy-beta-L-fucose
UDP / UDP-apiose
D-Mannosyl-1-phosphoundecaprenol / di-trans,poly-cis-Undecaprenyl phosphate
dTDP / dTDP-L-olivose
UDP / UDP-L-arabinofuranose
UDP / UDP-L-arabinose
dTDP / dTDP-D-oliose
di-trans,poly-cis-Undecaprenyl diphosphate / [GlcNAc-(1->4)-Mur2Ac(oyl-L-Ala-g-D-Glu-L-Lys-D-Ala-D-Ala)]n-diphosphoundecaprenol
Methylphosphonate / alpha-D-Ribose 1-methylphosphonate 5-triphosphate
Dolichyl phosphate / Dolichyl D-xylosyl phosphate
dTDP / dTDP-D-mycaminose
dTDP / dTDP-L-megosamine
NDP / NDP-N-methyl-L-glucosamine
Lipid IVB / Lipid IIB
CDP / CDP-abequose
dTDP / dTDP-L-mycarose
GDP / GDP-D-mannuronate
dTDP / dTDP-L-dihydrostreptose
sn-Glycerol 3-phosphate / sn-Glycero-3-phospho-1-inositol
dTDP / dTDP-4-ethylamino-3-O-methyl-2,4-dideoxy-L-threo-pentopyranose
UDP / UDP-N-acetyl-D-mannosamine
UDP / UDP-D-galacturonate
KDO2-lipid A / alpha-Kdo-(2->4)-alpha-Kdo-(2->6)-[4-P-L-Ara4N]-lipid A
di-trans,poly-cis-Undecaprenyl diphosphate / [GlcNAc-(1->4)-Mur2Ac(oyl-L-Ala-g-D-Glu-A2pm-D-Ala-D-Ala)]n-diphosphoundecaprenol
2,3,2'3'-Tetrakis(3-hydroxytetradecanoyl)-D-glucosaminyl-1,6-beta-D-glucosamine 1,4'-bisphosphate / Lipid IIA
Decaprenol phosphate / beta-D-Mannosylphosphodecaprenol
Polyprenyl phosphate / Polyprenylphosphate-glucose
dTDP / dTDP-3-O-methyl-beta-L-rhamnose
dTDP / dTDP-L-epivancosamine
dTDP / dTDP-L-vancosamine
Phosphatidate / 6-(alpha-D-Glucosaminyl)-1-phosphatidyl-1D-myo-inositol
dTDP / dTDP-4-hydroxyamino-4,6-dideoxy-alpha-D-glucose

[Reactions]
NADP+ + H2O <=> Orthophosphate + NAD+ (R00118)
UDP-glucose + Amylose <=> UDP + Amylose (R00292)
GDP-glucose + H2O <=> GDP + D-Glucose (R00337)
ATP + DNA(n) + 5'-Phospho-DNA(m) <=> AMP + Diphosphate + DNA(n+m) (R00381)
NAD+ + DNA(n) + 5'-Phospho-DNA(m) <=> AMP + Nicotinamide D-ribonucleotide + DNA(n+m) (R00382)
UDP-N-acetyl-alpha-D-glucosamine + H2O <=> N-Acetyl-D-mannosamine + UDP (R00414)
UDP-N-acetyl-alpha-D-glucosamine + Protein asparagine <=> UDP + 4-N-(N-Acetyl-D-glucosaminyl)-protein (R00417)
UDP-alpha-D-galactose + D-Glucose <=> UDP + Lactose (R00503)
UDP-alpha-D-galactose + Galactan <=> Galactan + UDP (R00506)
UDP-glucose + D-Fructose 6-phosphate <=> UDP + Sucrose 6'-phosphate (R00766)
UDP-glucose + D-Fructose <=> UDP + Sucrose (R00806)
UDP-alpha-D-galactose + Sucrose <=> UDP + 6F-alpha-D-Galactosylsucrose (R00809)
UDP-glucose + D-Glucose 6-phosphate <=> UDP + alpha,alpha'-Trehalose 6-phosphate (R00836)
UDP-alpha-D-galactose + sn-Glycerol 3-phosphate <=> UDP + 2-(alpha-D-Galactosyl)-sn-glycerol 3-phosphate (R00853)
UDP-alpha-D-galactose + sn-Glycerol 3-phosphate <=> UDP + alpha-D-Galactosyl-(1,1')-sn-glycerol 3-phosphate (R00854)
GDP-mannose + 1,4-beta-D-Mannan <=> GDP + 1,4-beta-D-Mannan (R00890)
UDP-glucose + Dolichyl phosphate <=> UDP + Dolichyl beta-D-glucosyl phosphate (R01005)
Dolichyl beta-D-glucosyl phosphate + H2O <=> Dolichyl phosphate + D-Glucose (R01006)
GDP-mannose + Dolichyl phosphate <=> GDP + Dolichyl phosphate D-mannose (R01009)
UDP-alpha-D-galactose + myo-Inositol <=> UDP + alpha-D-Galactosyl-(1->3)-1D-myo-inositol (R01192)
sn-Glycero-3-phospho-1-inositol + H2O <=> myo-Inositol + sn-Glycerol 3-phosphate (R01193)
UDP-alpha-D-galactose + N-Acetyl-D-glucosamine <=> UDP + N-Acetyllactosamine (R01205)
UDP-glucose + Phenol <=> UDP + Aryl beta-D-glucoside (R01240)
UDP-glucose + 4-Hydroxybenzoate <=> UDP + 4-(beta-D-Glucosyloxy)benzoate (R01304)
Dolichyl phosphate D-mannose + H2O <=> Dolichyl phosphate + D-Mannose (R01328)
UDP-glucuronate + ROH <=> UDP + beta-D-Glucuronoside (R01383)
UDP-D-xylose + Dolichyl phosphate <=> UDP + Dolichyl D-xylosyl phosphate (R01472)
UDP-D-xylose <=> Pentosan + UDP (R01474)
UDP-glucose + N-Acylsphingosine <=> UDP + Glucosylceramide (R01497)
UDP-alpha-D-galactose + N-Acylsphingosine <=> UDP + Galactosylceramide (R01500)
UDP-glucose + Nicotinate <=> UDP + N-Glucosylnicotinate (R01722)
UDP-glucose + Pyridoxine <=> UDP + 5'-O-beta-D-Glucosylpyridoxine (R01912)
UDP-alpha-D-galactose + Sphingosine <=> UDP + Psychosine (R01928)
UDP-glucose + Lipopolysaccharide <=> UDP + D-Glucosyllipopolysaccharide (R01994)
UDP-glucose + Lipopolysaccharide <=> UDP + alpha-D-Glucosyllipopolysaccharide (R01995)
UDP-N-acetyl-alpha-D-glucosamine + Lipopolysaccharide <=> UDP + N-Acetyl-D-glucosaminyllipopolysaccharide (R01996)
UDP-alpha-D-galactose + Lipopolysaccharide <=> UDP + 3-alpha-D-Galactosyl-[lipopolysaccharide glucose] (R01997)
UDP-glucose + Sterol <=> UDP + Sterol 3-beta-D-glucoside (R02113)
UDP-glucose + Zeatin <=> UDP + O-beta-D-Glucosylzeatin (R02118)
UDP-D-xylose + Zeatin <=> UDP + O-beta-D-Xylosylzeatin (R02119)
UDP-glucose + Quercetin <=> UDP + Isoquercitrin (R02158)
GDP-glucose + D-Glucose 6-phosphate <=> GDP + alpha,alpha'-Trehalose 6-phosphate (R02168)
UDP-glucose + (-)-Menthol <=> UDP + (-)-Menthyl O-beta-D-glucoside (R02179)
UDP-N-acetyl-D-galactosamine + Polypeptide <=> UDP + N-Acetyl-alpha-D-galactosaminyl-polypeptide (R02183)
UDP-glucose + trans-Cinnamate <=> UDP + trans-Cinnamoyl beta-D-glucoside (R02256)
UDP-N-acetyl-alpha-D-glucosamine + Chitin <=> UDP + Chitin (R02335)
Estrone + UDP-glucuronate <=> Estrone glucuronide + UDP (R02358)
UDP-glucose + Sinapate <=> UDP + 1-O-Sinapoyl-beta-D-glucose (R02380)
UDP-glucose + Aniline <=> UDP + N-D-Glucosylarylamine (R02388)
2 UDP-glucuronate + Bilirubin <=> 2 UDP + Bilirubin beta-diglucuronide (R02389)
ADP-glucose + Protein <=> ADP + alpha-D-Glucosyl-protein (R02420)
ADP-glucose + Amylose <=> ADP + Amylose (R02421)
Androsterone + UDP-glucuronate <=> Androsterone glucuronide + UDP (R02478)
Testosterone + UDP-glucuronate <=> Testosterone glucuronide + UDP (R02502)
UDP-glucose + Coniferyl alcohol <=> UDP + Coniferin (R02594)
UDP-N-acetyl-alpha-D-glucosamine + 1-Phosphatidyl-D-myo-inositol <=> UDP + N-Acetyl-D-glucosaminylphosphatidylinositol (R02654)
UDP-glucose + 1,2-Diacyl-sn-glycerol <=> UDP + 3-D-Glucosyl-1,2-diacylglycerol (R02689)
UDP-alpha-D-galactose + 1,2-Diacyl-sn-glycerol <=> UDP + 1,2-Diacyl-3-beta-D-galactosyl-sn-glycerol (R02691)
N-Acetyl-D-mannosamine + UDP <=> UDP-N-acetyl-D-mannosamine + H2O (R02707)
UDP-glucose + 4-Hydroxymandelonitrile <=> UDP + Taxiphyllin (R02709)
UDP-glucose + Poly(ribitol phosphate) <=> UDP + beta-D-Glucosylpoly(ribitol phosphate) (R02716)
UDP-N-acetyl-alpha-D-glucosamine + Poly(ribitol phosphate) <=> UDP + N-Acetyl-D-glucosaminyl-poly(ribitol phosphate) (R02717)
UDP-glucose + alpha-D-Glucose 6-phosphate <=> UDP + alpha,alpha'-Trehalose 6-phosphate (R02737)
UDP-N-acetyl-alpha-D-glucosamine + beta-D-Galactosyl-(1->4)-N-acetyl-beta-D-glucosaminyl-R <=> UDP + N-Acetyl-beta-D-glucosaminyl-1,3-beta-D-galactosyl-1,4-N-acetyl-D-glucosaminyl-R (R02789)
UDP-N-acetyl-alpha-D-glucosamine + beta-D-Galactosyl-(1->4)-N-acetyl-beta-D-glucosaminyl-R <=> UDP + N-Acetyl-beta-D-glucosaminyl-1,6-beta-D-galactosyl-1,4-N-acetyl-D-glucosaminyl-R (R02790)
UDP-alpha-D-galactose + beta-D-Galactosyl-(1->4)-N-acetyl-beta-D-glucosaminyl-R <=> UDP + alpha-D-Galactosyl-1,3-beta-D-galactosyl-1,4-N-acetyl-D-glucosaminyl-R (R02791)
UDP-glucose + Cellulose <=> UDP + Cellulose (R02889)
GDP + Cellulose <=> GDP-glucose + Cellulose (R02890)
UDP-glucose + Naringenin <=> UDP + Naringenin 7-O-beta-D-glucoside (R02897)
Retinoate + UDP-glucuronate <=> all-trans-Retinoyl-beta-glucuronide + UDP (R02902)
UDP-glucose + Genistein <=> UDP + Genistin (R02932)
UDP-glucose + 4-Coumarate <=> UDP + 4-O-beta-D-Glucosyl-4-hydroxycinnamate (R02951)
UDP-L-arabinofuranose + Arabinan <=> Arabinan + UDP (R03078)
UDP-L-arabinose <=> Pentosan + UDP (R03079)
Estradiol-17beta + UDP-glucuronate <=> Estradiol-17beta 3-glucuronide + UDP (R03091)
UDP-glucose + Indole-3-acetate <=> UDP + Indole-3-acetyl-beta-1-D-glucoside (R03094)
UDP-glucose + 1,3-beta-D-Glucan <=> UDP + 1,3-beta-D-Glucan (R03118)
GDP-D-mannuronate + (Alginate)n <=> GDP + (Alginate)n (R03129)
UDP-glucose + Polyprenyl phosphate <=> UDP + Polyprenylphosphate-glucose (R03190)
UDP-glucose + Phenylacetothiohydroximate <=> UDP + Desulfoglucotropeolin (R03213)
UDP-glucose + Flavonol <=> UDP + Flavonol 3-O-beta-D-glucoside (R03267)
UDP-D-xylose + Flavonol 3-O-D-glycoside <=> UDP + Flavonol 3-O-D-xylosylglycoside (R03268)
UDP-glucose + Gallate <=> UDP + 1-O-Galloyl-beta-D-glucose (R03297)
Glucosylceramide + UDP-alpha-D-galactose <=> Lactosylceramide + UDP (R03354)
Dolichyl D-xylosyl phosphate + [Protein]-L-serine <=> Dolichyl phosphate + D-Xylosylprotein (R03356)
UDP-alpha-D-galactose + Procollagen 5-hydroxy-L-lysine <=> UDP + 5-(D-Galactosyloxy)-L-lysine-procollagen (R03380)
UDP-alpha-D-galactose + Lactosylceramide <=> UDP + alpha-D-Galactosyl-(1->4)-beta-D-galactosyl-(1->4)-beta-D-glucosyl-(1<->1)-ceramide (R03486)
UDP-N-acetyl-D-galactosamine + Lactosylceramide <=> UDP + GA2 (R03490)
UDP-N-acetyl-alpha-D-glucosamine + N-Acetyl-alpha-D-galactosaminyl-polypeptide <=> UDP + N-Acetyl-beta-D-glucosaminyl-(1->3)-N-acetyl-D-galactosaminyl-R (R03513)
UDP-N-acetyl-alpha-D-glucosamine + N-Acetyl-beta-D-glucosaminyl-(1->3)-N-acetyl-D-galactosaminyl-R <=> UDP + N-Acetyl-beta-D-glucosaminyl-(1->6)-[N-acetyl-beta-D-glucosaminyl-(1->3)]-N-acetyl-alpha-D-galactosaminyl-R (R03514)
GDP-L-fucose + beta-D-Galactosyl-(1->4)-N-acetyl-beta-D-glucosaminyl-R <=> GDP + beta-D-Galactosyl-(1->4)-[alpha-L-fucosyl-(1->3)]-N-acetyl-D-glucosaminyl-R (R03519)
UDP-glucose + Methylazoxymethanol <=> UDP + Cycasin (R03547)
UDP-glucose + 7,8-Dihydroxycoumarin <=> UDP + Daphnin (R03548)
UDP-glucose + Salicyl alcohol <=> UDP + Salicin (R03558)
UDP-glucose + Vitexin <=> Vitexin 2''-O-beta-D-glucoside + UDP (R03565)
UDP-glucose + Alizarin <=> UDP + 1-Hydroxy-2-(beta-D-glucosyloxy)-9,10-anthraquinone (R03573)
UDP-glucose + Apigenin <=> UDP + Apigenin 7-O-beta-D-glucoside (R03574)
UDP-glucose + Luteolin <=> UDP + Luteolin 7-O-beta-D-glucoside (R03588)
UDP-glucuronate + Luteolin <=> UDP + Luteolin 7-O-glucuronide (R03589)
UDP-glucose + Scopoletin <=> UDP + Scopolin (R03594)
UDP-glucose + Sinapyl alcohol <=> UDP + Syringin (R03605)
UDP-glucose + Acetone cyanohydrin <=> UDP + Linamarin (R03625)
UDP-alpha-D-galactose + Galactogen <=> UDP + (1->6)-beta-D-Galactosylgalactogen (R03679)
UDP-glucose + Gibberellin A3 <=> UDP + Gibberellin 2-O-beta-D-glucoside (R03680)
UDP-glucose + Glycogenin <=> UDP + alpha-D-Glucosylglycogenin (R03681)
UDP-glucose + Isovitexin <=> Isovitexin 2''-O-beta-D-glucoside + UDP (R03686)
UDP-glucose + trans-2-Hydroxycinnamate <=> UDP + trans-beta-D-Glucosyl-2-hydroxycinnamate (R03710)
GDP-mannose + Heteroglycan <=> GDP + 2-alpha-D-Mannosylheteroglycan (R03768)
GDP-mannose + Heteroglycan <=> GDP + 3-alpha-D-Mannosylheteroglycan (R03769)
UDP-glucose + Anthocyanidin <=> UDP + Anthocyanidin 3-O-beta-D-glucoside (R03797)
GDP-mannose + Glucomannan <=> GDP + Glucomannan longer by one mannose unit (R03829)
UDP-L-rhamnose + Flavonol 3-O-beta-D-glucoside <=> UDP + Flavonol 3-O-[alpha-L-rhamnosyl-(1->6)-beta-D-glucoside] (R03880)
UDP-D-xylose + 1,4-beta-D-Xylan <=> UDP + 1,4-beta-D-Xylan (R03928)
UDP-alpha-D-galactose + Glycosaminoglycan <=> UDP + D-Galactosylglycosaminoglycan (R03981)
UDP-glucose + 1,3-alpha-D-Glucan <=> UDP + 1,3-alpha-D-Glucan (R03996)
UDP-glucose + 4-Coumaryl alcohol <=> UDP + 4-Hydroxycinnamyl alcohol 4-D-glucoside (R04005)
Galactosylceramide + UDP-alpha-D-galactose <=> Digalactosylceramide + UDP (R04016)
UDP-glucose + N6-Alkylaminopurine <=> UDP + N6-Alkylaminopurine-7-beta-D-glucoside (R04071)
Dolichyl phosphate D-mannose + [Protein]-L-serine <=> Dolichyl phosphate + 3-O-(alpha-D-Mannosyl)-L-serinyl-[protein] (R04072)
GDP-L-fucose + beta-D-Galactosyl-R <=> GDP + alpha-L-Fucosyl-1,2-beta-D-galactoside (R04081)
GDP-mannose + Queuosine in tRNA(Asp) <=> GDP + O-4''-alpha-D-Mannosylqueuosine in tRNA(Asp) (R04082)
UDP-glucose + Hydroxyanthraquinone <=> UDP + Glucosyloxyanthraquinone (R04108)
UDP-glucose + 13-Hydroxydocosanoic acid <=> UDP + 13-beta-D-Glucosyloxydocosanoate (R04127)
UDP-N-acetyl-D-galactosamine + Globoside <=> UDP + N-Acetyl-D-galactosaminyl-N-acetyl-D-galactosaminyl-1,3-D-galactosyl-1,4-D-galactosyl-1,4-D-glucosylceramide (R04182)
Dolichyl diphosphooligosaccharide + Protein asparagine <=> Dolichyl diphosphate + Glycoprotein with the oligosaccharide chain attached by N-glycosyl linkage to protein L-asparagine (R04216)
dTDP-L-dihydrostreptose + Streptidine 6-phosphate <=> dTDP + O-(1->4)-alpha-L-Dihydrostreptosyl-streptidine 6-phosphate (R04222)
UDP-glucose + (S)-4-Hydroxymandelonitrile <=> UDP + Dhurrin (R04296)
UDP-alpha-D-galactose + 2-(2-Hydroxyacyl)sphingosine <=> UDP + 1-(beta-D-Galactosyl)-2-(2-hydroxyacyl)sphingosine (R04322)
GDP-mannose + N,N'-Diacetylchitobiosyldiphosphodolichol <=> GDP + alpha-D-Mannosylchitobiosyldiphosphodolichol (R04331)
UDP-alpha-D-galactose + Indole-3-acetyl-myo-inositol <=> UDP + 5-O-(Indol-3-ylacetyl-myo-inositol) D-galactoside (R04334)
UDP-L-arabinose + Indole-3-acetyl-myo-inositol <=> UDP + Indol-3-ylacetyl-myo-inositol L-arabinoside (R04335)
UDP-D-galacturonate + Pectate <=> UDP + Pectate (R04343)
Etiocholanolone + UDP-glucuronate <=> Etiocholan-3alpha-ol-17-one 3-glucuronide + UDP (R04352)
2-Methoxyestrone + UDP-glucuronate <=> 2-Methoxyestrone 3-glucuronide + UDP (R04353)
2-Methoxy-17beta-estradiol + UDP-glucuronate <=> 2-Methoxy-estradiol-17beta 3-glucuronide + UDP (R04354)
UDP-glucose + Sarsasapogenin <=> UDP + Asparagoside A (R04359)
Glycoprotein N-acetyl-D-glucosaminyl-phospho-D-mannose + H2O <=> N-Acetyl-D-glucosamine + Glycoprotein phospho-D-mannose (R04373)
3-D-Glucosyl-1,2-diacylglycerol + UDP-glucose <=> Diglucosyldiacylglycerol + UDP (R04377)
UDP-N-acetyl-D-galactosamine + alpha-L-Fucosyl-1,2-beta-D-galactoside <=> UDP + N-Acetyl-alpha-D-galactosaminyl-(1,3)-[alpha-L-fucosyl-(1,2)]-D-galactoside (R04423)
UDP-alpha-D-galactose + D-Galactosyl-(1->4)-beta-D-glucosyl-R <=> UDP + D-Galactosyl-(1->3)-beta-D-galactosyl-(1->4)-beta-D-glucosyl-R (R04431)
UDP-N-acetyl-alpha-D-glucosamine + Estradiol-17alpha 3-D-glucuronoside <=> UDP + 17alpha-(N-Acetyl-D-glucosaminyl)-estradiol 3-D-glucuronoside (R04451)
1,2-Diacyl-3-beta-D-galactosyl-sn-glycerol + UDP-alpha-D-galactose <=> Digalactosyl-diacylglycerol + UDP (R04469)
UDP-N-acetyl-D-mannosaminouronate + N-Acetyl-D-glucosaminyldiphosphoundecaprenol <=> N-Acetyl-beta-D-mannosaminuronosyl-(1->4)-N-acetyl-alpha-D-glucosaminyl-diphospho-ditrans,octacis-undecaprenol + UDP (R04477)
UDP-glucose + 5-(D-Galactosyloxy)-L-lysine-procollagen <=> UDP + 1,2-D-Glucosyl-5-D-(galactosyloxy)-L-lysine-procollagen (R04491)
UDP-N-acetyl-alpha-D-glucosamine + Lactosylceramide <=> UDP + N-Acetyl-beta-D-glucosaminyl-(1->3)-beta-D-galactosyl-(1->4)-beta-D-glucosyl-(1<->1)-ceramide (R04493)
UDP-N-acetyl-alpha-D-glucosamine + N-Acetyl-D-glucosaminyldiphosphodolichol <=> UDP + N,N'-Diacetylchitobiosyldiphosphodolichol (R04494)
UDP-alpha-D-galactose + N-Acetyl-beta-D-glucosaminyl-glycopeptide <=> UDP + beta-D-Galactosyl-1,4-N-acetyl-beta-D-glucosaminylglycopeptide (R04495)
GDP-mannose + N,N'-Diacetylchitobiosyldiphosphodolichol <=> GDP + beta-D-Mannosyldiacetylchitobiosyldiphosphodolichol (R04502)
Undecaprenyl-diphospho-N-acetylmuramoyl-(N-acetylglucosamine)-L-alanyl-D-glutamyl-meso-2,6-diaminopimeloyl-D-alanyl-D-alanine + [GlcNAc-(1->4)-Mur2Ac(oyl-L-Ala-g-D-Glu-A2pm-D-Ala-D-Ala)]n-diphosphoundecaprenol <=> di-trans,poly-cis-Undecaprenyl diphosphate + [GlcNAc-(1->4)-Mur2Ac(oyl-L-Ala-g-D-Glu-A2pm-D-Ala-D-Ala)]n-diphosphoundecaprenol (R04519)
UDP-apiose + Apigenin 7-O-beta-D-glucoside <=> UDP + Apigenin 7-O-[beta-D-apiosyl-(1->2)-beta-D-glucoside] (R04526)
UDP-alpha-D-galactose + N-Acetyllactosamine <=> UDP + alpha-D-Galactosyl-1,3-beta-D-galactosyl-1,4-N-acetyl-D-glucosamine (R04531)
UDP-alpha-D-galactose + alpha-L-Fucosyl-1,2-beta-D-galactoside <=> UDP + alpha-D-Galactosyl-(1,3)-[alpha-L-fucosyl-(1,2)]-D-galactoside (R04548)
GDP-L-fucose + 1,3-beta-D-Galactosyl-N-acetyl-D-glucosaminyl-R <=> GDP + 1,3-beta-D-Galactosyl-(alpha-1,4-L-fucosyl)-N-acetyl-D-glucosaminyl-R (R04553)
UDP-N-acetyl-alpha-D-glucosamine + beta-D-Galactosyl-1,3-N-acetyl-alpha-D-galactosaminyl-R <=> UDP + beta-D-Galactosyl-1,3-(N-acetyl-beta-D-glucosaminyl-1,6)-N-acetyl-D-galactosaminyl-R (R04575)
UDP-glucose + Nuatigenin <=> UDP + Nuatigenin 3beta-D-glucopyranoside (R04577)
UDP-glucose + DIMBOA <=> UDP + DIMBOA-glucoside (R04579)
CDP-abequose + alpha-D-Mannosyl-(1->4)-alpha-L-rhamnosyl-(1->3)-alpha-D-galactosyl-diphosphoundecaprenol <=> CDP + alpha-D-Abequosyl-(1->3)-alpha-D-mannosyl-(1->4)-alpha-L-rhamnosyl-(1->3)-alpha-D-galactosyl-diphosphoundecaprenol (R04581)
UDP-N-acetyl-D-galactosamine + GM3 <=> UDP + N-Acetyl-D-galactosaminyl-(N-acetylneuraminyl)-D-galactosyl-D-glucosylceramide (R04584)
UDP-N-acetyl-D-galactosamine + D-Glucuronyl-N-acetyl-1,3-beta-D-galactosaminylproteoglycan <=> UDP + N-Acetyl-beta-D-galactosaminyl-1,4-beta-D-glucuronyl-N-acetyl-1,3-beta-D-galactosaminylproteoglycan (R04603)
UDP-2,3-bis(3-hydroxytetradecanoyl)glucosamine + Lipid X <=> UDP + Lipid A disaccharide (R04606)
UDP-glucuronate + 3-beta-D-Galactosyl-4-beta-D-galactosyl-O-beta-D-xylosylprotein <=> UDP + 3-beta-D-Glucuronosyl-3-beta-D-galactosyl-4-beta-D-galactosyl-O-beta-D-xylosylprotein (R04607)
UDP-alpha-D-galactose + N-Acetyl-beta-D-glucosaminyl-(1->3)-beta-D-galactosyl-(1->4)-beta-D-glucosyl-(1<->1)-ceramide <=> UDP + 1,3-beta-D-Galactosyl-N-acetyl-D-glucosaminyl-1,3-beta-D-galactosyl-1,4-D-glucosylceramide (R04610)
UDP-N-acetyl-D-galactosamine + GM3 <=> UDP + N-Acetyl-D-galactosaminyl-1,4-beta-N-acetylneuraminyl-2,3-alpha-D-galactosyl-1,4-beta-D-glucosylceramide (R04615)
UDP-N-acetyl-alpha-D-glucosamine + 1,3-alpha-D-Mannosyl-1,2-alpha-D-mannosyl-1,2-alpha-D-mannosyl-D-mannose <=> UDP + 1,3-alpha-D-Mannosyl-(1,2-N-acetyl-alpha-D-glucosaminyl)-1,2-alpha-D-mannosyl-1,2-alpha-D-mannosyl-D-mannose (R04619)
UDP-alpha-D-galactose + N-Acetyl-D-galactosaminyl-(N-acetylneuraminyl)-D-galactosyl-D-glucosylceramide <=> UDP + D-Galactosyl-N-acetyl-D-galactosaminyl-(N-acetylneuraminyl)-D-galactosyl-D-glucosylceramide (R04631)
UDP-N-acetyl-alpha-D-glucosamine + beta-D-Galactosyl-1,3-(N-acetyl-beta-D-glucosaminyl-1,6)-N-acetyl-D-galactosaminyl-R <=> UDP + N-Acetyl-beta-D-glucosaminyl-1,3-beta-D-galactosyl-1,3-(N-acetyl-beta-D-glucosaminyl-1,6)-N-acetyl-D-galactosaminyl-R (R04636)
UDP-N-acetyl-alpha-D-glucosamine + N-Acetyl-beta-D-glucosaminyl-1,6-(N-acetyl-beta-D-glucosaminyl-1,2)-alpha-D-mannosyl-R <=> UDP + N-Acetyl-beta-D-glucosaminyl-1,6-(N-acetyl-beta-D-glucosaminyl-1,2)-(N-acetyl-beta-D-glucosaminyl-1,4)-alpha-D-mannosyl-R (R04642)
1,3-beta-D-Galactosyl-N-acetyl-D-glucosaminyl-1,3-beta-D-galactosyl-1,4-D-glucosylceramide + GDP-L-fucose <=> Fuc-alpha1->2Gal-beta1->3GlcNAc-beta1->3Gal-beta1->4Glc-beta1-1'Cer + GDP (R04646)
UDP-N-acetyl-alpha-D-glucosamine + alpha-D-Mannosyl-1,6-(N-acetyl-beta-D-glucosaminyl-1,2-alpha-D-mannosyl-1,3)-beta-D-mannosyl-R <=> UDP + N-Acetyl-beta-D-glucosaminyl-1,2-alpha-D-mannosyl-1,6-(N-acetyl-beta-D-glucosaminyl-1,2-alpha-D-mannosyl-1,3)-beta-D-mannosyl-R (R04653)
UDP-N-acetyl-alpha-D-glucosamine + beta-D-Galactosyl-(1->4)-N-acetyl-beta-D-glucosaminyl-(1->3)-beta-D-galactosyl-(1->4)-beta-D-glucosyl-(1<->1)-ceramide <=> UDP + N-Acetyl-D-glucosaminyl-1,6-beta-D-galactosyl-1,4-N-acetyl-beta-D-glucosaminyl-1,3-beta-D-galactosyl-1,4-beta-D-glucosylceramide (R04654)
UDP-N-acetyl-alpha-D-glucosamine + beta-D-Galactosyl-(1->4)-N-acetyl-beta-D-glucosaminyl-(1->3)-beta-D-galactosyl-(1->4)-beta-D-glucosyl-(1<->1)-ceramide <=> UDP + N-Acetyl-D-glucosaminyl-1,3-beta-D-galactosyl-1,4-N-acetyl-beta-D-glucosaminyl-1,3-beta-D-galactosyl-1,4-beta-D-glucosylceramide (R04659)
UDP-N-acetyl-alpha-D-glucosamine + N-Acetyl-beta-D-glucosaminyl-1,2-alpha-D-mannosyl-1,3-(R1)-beta-D-mannosyl-R2 <=> UDP + N-Acetyl-beta-D-glucosaminyl-1,4-(N-acetyl-beta-D-glucosaminyl-1,2)-alpha-D-mannosyl-1,3-beta-D-mannosyl-R (R04662)
UDP-N-acetyl-alpha-D-glucosamine + 6-(2-[N-Acetyl-beta-D-glucosaminyl]-alpha-D-mannosyl)-beta-D-mannosyl-R <=> UDP + 6-(2,6-Bis[N-acetyl-beta-D-glucosaminyl]-alpha-D-mannosyl)-beta-D-mannosyl-R (R04665)
UDP-glucuronate + Estriol <=> UDP + 16-Glucuronide-estriol (R04683)
Isoquercitrin + UDP-L-rhamnose <=> Rutin + UDP (R04900)
UDP-glucose + Cyanohydrin <=> Cyanoglycoside + UDP (R04948)
GDP-mannose + beta-D-Mannosyldiacetylchitobiosyldiphosphodolichol <=> GDP + alpha-D-Mannosyl-beta-D-mannosyl-diacetylchitobiosyldiphosphodolichol (R05002)
Undecaprenyl-diphospho-N-acetylmuramoyl-L-alanyl-D-glutamyl-meso-2,6-diaminopimeloyl-D-alanyl-D-alanine + UDP-N-acetyl-alpha-D-glucosamine <=> Undecaprenyl-diphospho-N-acetylmuramoyl-(N-acetylglucosamine)-L-alanyl-D-glutamyl-meso-2,6-diaminopimeloyl-D-alanyl-D-alanine + UDP (R05032)
Trigalactosyl-diacylglycerol + UDP <=> Digalactosyl-diacylglycerol + UDP-alpha-D-galactose (R05080)
4-Hydroxyphenylethanol + UDP-glucose <=> Salidroside + UDP (R05083)
Gal-alpha1->3(Fuc-alpha1->2)Gal-beta1->3GlcNAc-beta1->3LacCer + UDP <=> Fuc-alpha1->2Gal-beta1->3GlcNAc-beta1->3Gal-beta1->4Glc-beta1-1'Cer + UDP-alpha-D-galactose (R05107)
Fuc-alpha1->2Gal-beta1->3GlcNAc-beta1->3Gal-beta1->4Glc-beta1-1'Cer + UDP-N-acetyl-D-galactosamine <=> Type A glycolipid + UDP (R05108)
UDP-N-acetyl-D-galactosamine + GD3 <=> UDP + GD2 (R05109)
UDP-alpha-D-galactose + GD2 <=> UDP + GD1b (R05110)
UDP-alpha-D-galactose + GA2 <=> UDP + GA1 (R05111)
UDP-glucose + 1,2-Diacyl-3-alpha-D-glucosyl-sn-glycerol <=> UDP + alpha-Kojibiosyldiacylglycerol (R05164)
n UDP-D-galacturonate <=> n UDP + Pectin (R05191)
UDP-glucose + cis-p-Coumarate <=> 4'-O-beta-D-Glucosyl-cis-p-coumarate + UDP (R05324)
n UDP-N-acetyl-alpha-D-glucosamine + n UDP-glucuronate <=> Hyaluronate + 2n UDP (R05327)
ADP-glucose + sn-Glycerol 3-phosphate <=> 2-(alpha-D-Glucosyl)-sn-glycerol 3-phosphate + ADP (R05328)
Erythronolide B + dTDP-L-mycarose <=> 3-O-alpha-Mycarosylerythronolide B + dTDP (R05530)
dTDP-D-desosamine + 3-O-alpha-Mycarosylerythronolide B <=> Erythromycin D + dTDP (R05531)
UDP-N-acetyl-D-mannosamine + N-Acetyl-D-glucosaminyldiphosphoundecaprenol <=> UDP + N-Acetyl-beta-D-mannosaminyl-1,4-N-acetyl-D-glucosaminyldiphosphoundecaprenol (R05566)
UDP-N-acetyl-D-galactosamine + alpha-D-Galactosyl-(1->4)-beta-D-galactosyl-(1->4)-beta-D-glucosyl-(1<->1)-ceramide <=> UDP + Globoside (R05631)
MurAc(oyl-L-Ala-D-gamma-Glu-L-Lys-D-Ala-D-Ala)-diphospho-undecaprenol + UDP-N-acetyl-alpha-D-glucosamine <=> Undecaprenyl-diphospho-N-acetylmuramoyl-(N-acetylglucosamine)-L-alanyl-gamma-D-glutamyl-L-lysyl-D-alanyl-D-alanine + UDP (R05662)
GDP-mannose + 3-Phospho-D-glycerate <=> GDP + 2-(alpha-D-Mannosyl)-3-phosphoglycerate (R05768)
UDP-glucose + Hydroquinone <=> UDP + Arbutin (R05769)
UDP-glucose + Vomilenine <=> UDP + Raucaffricine (R05882)
beta-D-Mannosylphosphodecaprenol + 1,6-alpha-D-Mannosyloligosaccharide <=> Decaprenol phosphate + 1,6-alpha-D-Mannosyl-1,6-alpha-D-mannosyloligosaccharide (R06046)
UDP-glucose + N-Acetyl-D-glucosaminyldiphosphoundecaprenol <=> UDP + beta-D-Glucosyl-1,4-N-acetyl-D-glucosaminyldiphosphoundecaprenol (R06047)
UDP-glucose + Indoxyl <=> UDP + Indican (R06048)
Undecaprenyl-diphospho-N-acetylmuramoyl-(N-acetylglucosamine)-L-alanyl-gamma-D-glutamyl-L-lysyl-D-alanyl-D-alanine + [GlcNAc-(1->4)-Mur2Ac(oyl-L-Ala-g-D-Glu-L-Lys-D-Ala-D-Ala)]n-diphosphoundecaprenol <=> di-trans,poly-cis-Undecaprenyl diphosphate + [GlcNAc-(1->4)-Mur2Ac(oyl-L-Ala-g-D-Glu-L-Lys-D-Ala-D-Ala)]n-diphosphoundecaprenol (R06178)
O-(1->4)-alpha-L-Dihydrostreptosyl-streptidine 6-phosphate + NDP-N-methyl-L-glucosamine <=> Dihydrostreptomycin 6-phosphate + NDP (R06365)
dTDP-3,4-dioxo-2,6-dideoxy-D-glucose <=> Maltol + dTDP (R06443)
Tylactone + dTDP-D-mycaminose <=> 5-O-beta-D-Mycaminosyltylactone + dTDP (R06450)
5-O-beta-D-Mycaminosyltylonolide + dTDP-6-deoxy-D-allose <=> Demethyllactenocin + dTDP (R06451)
Demethyllactenocin + dTDP-L-mycarose <=> Demethylmacrocin + dTDP (R06452)
Oleandolide + dTDP-L-olivose <=> L-Olivosyl-oleandolide + dTDP (R06455)
L-Oleandrosyl-oleandolide + dTDP-D-desosamine <=> Oleandomycin + dTDP (R06457)
10-Deoxymethynolide + dTDP-D-desosamine <=> 10-Deoxymethymycin + dTDP (R06460)
Narbonolide + dTDP-D-desosamine <=> Narbomycin + dTDP (R06461)
Avermectin B2a aglycone + dTDP-L-oleandrose <=> Avermectin B2a monosaccharide + dTDP (R06484)
Avermectin B2a monosaccharide + dTDP-L-oleandrose <=> Avermectin B2a + dTDP (R06485)
Avermectin A2a aglycone + dTDP-L-oleandrose <=> Avermectin A2a monosaccharide + dTDP (R06486)
Avermectin A2a monosaccharide + dTDP-L-oleandrose <=> Avermectin A2a + dTDP (R06487)
Avermectin B1a aglycone + dTDP-L-oleandrose <=> Avermectin B1a monosaccharide + dTDP (R06488)
Avermectin B1a monosaccharide + dTDP-L-oleandrose <=> Avermectin B1a + dTDP (R06489)
Avermectin A1a aglycone + dTDP-L-oleandrose <=> Avermectin A1a monosaccharide + dTDP (R06490)
Avermectin A1a monosaccharide + dTDP-L-oleandrose <=> Avermectin A1a + dTDP (R06491)
Avermectin B2b aglycone + dTDP-L-oleandrose <=> Avermectin B2b monosaccharide + dTDP (R06492)
Avermectin B2b monosaccharide + dTDP-L-oleandrose <=> Avermectin B2b + dTDP (R06493)
Avermectin A2b aglycone + dTDP-L-oleandrose <=> Avermectin A2b monosaccharide + dTDP (R06494)
Avermectin A2b monosaccharide + dTDP-L-oleandrose <=> Avermectin A2b + dTDP (R06495)
Avermectin B1b aglycone + dTDP-L-oleandrose <=> Avermectin B1b monosaccharide + dTDP (R06496)
Avermectin B1b monosaccharide + dTDP-L-oleandrose <=> Avermectin B1b + dTDP (R06497)
Avermectin A1b aglycone + dTDP-L-oleandrose <=> Avermectin A1b monosaccharide + dTDP (R06498)
Avermectin A1b monosaccharide + dTDP-L-oleandrose <=> Avermectin A1b + dTDP (R06499)
Erythromycin C + dTDP-L-megosamine <=> Megalomicin A + dTDP (R06506)
Pelargonidin + UDP-glucose <=> Pelargonidin 3-O-glucoside + UDP (R06534)
Cyanidin + UDP-glucose <=> Cyanidin 3-O-glucoside + UDP (R06535)
Delphinidin + UDP-glucose <=> Delphinidin 3-O-glucoside + UDP (R06536)
Cyanidin 3-O-glucoside + UDP-glucose <=> Cyanidin 3,5-O-diglucoside + UDP (R06546)
Cyanidin 3-O-(6-O-p-coumaroyl)glucoside + UDP-glucose <=> Cyanidin 3-O-(6-O-p-coumaroyl)glucoside-5-O-glucoside + UDP (R06547)
Kaempferol + UDP-glucose <=> Kaempferol 3-O-glucoside + UDP (R06611)
Urdamycinone B + dTDP-beta-L-rhodinose <=> 100-1 + dTDP (R06659)
100-1 + dTDP-D-olivose <=> Urdamycin B + dTDP (R06660)
104-2 + dTDP-beta-L-rhodinose + dTDP-D-olivose <=> 124-1 + 2 dTDP (R06662)
Urdamycinone F + 2 dTDP-beta-L-rhodinose + dTDP-D-olivose <=> Urdamycin F + 3 dTDP (R06664)
Aquayamycin + dTDP-beta-L-rhodinose <=> 100-2 + dTDP (R06666)
100-2 + dTDP-beta-L-rhodinose <=> Urdamycin G + dTDP (R06667)
Urdamycin G + dTDP-D-olivose <=> Urdamycin A + dTDP (R06668)
epsilon-Rhodomycinone + dTDP-beta-L-daunosamine <=> Rhodomycin D + dTDP (R06684)
Premithramycinone + dTDP-D-olivose <=> Premithramycin A1 + dTDP (R06716)
Premithramycin A1 + dTDP-D-oliose <=> Premithramycin A2' + dTDP (R06717)
Premithramycin A2' + dTDP-D-mycarose <=> Premithramycin A3' + dTDP (R06718)
Coumermic acid + 2 dTDP-5-dimethyl-L-lyxose + 2 S-Adenosyl-L-methionine <=> Coumermycin D + 2 dTDP + 2 S-Adenosyl-L-homocysteine (R06767)
Novobiocic acid + dTDP-5-dimethyl-L-lyxose <=> Demethyldecarbamoylnovobiocin + dTDP (R06770)
Chlorobiocic acid + dTDP-5-dimethyl-L-lyxose <=> Novclobiocin 105 + dTDP (R06773)
Biochanin A + UDP-glucose <=> Biochanin A-beta-D-glucoside + UDP (R06795)
Pelargonidin 3-O-glucoside + UDP-L-rhamnose <=> Pelargonidin 3-O-rutinoside + UDP (R06802)
Pelargonidin 3-O-rutinoside + UDP-glucose <=> Pelargonidin 3-O-rutinoside 5-O-beta-D-glucoside + UDP (R06803)
Kaempferol 3-O-glucoside + UDP-glucose <=> Kaempferol 3-O-beta-D-glucosyl-(1->2)-beta-D-glucoside + UDP (R06804)
Kaempferol 3-O-beta-D-glucosyl-(1->2)-beta-D-glucoside + UDP-glucose <=> Kaempferol 3-sophorotrioside + UDP (R06805)
Kaempferol + UDP-alpha-D-galactose <=> Kaempferol-3-O-galactoside + UDP (R06808)
Quercetin + UDP-glucose <=> Quercimeritrin + UDP (R06810)
Rutin + UDP-D-xylose <=> Quercetin 3-(2G-xylosylrutinoside) + UDP (R06811)
Isoquercitrin + UDP-glucose <=> Quercetin 3-O-beta-D-glucosyl-(1->2)-beta-D-glucoside + UDP (R06812)
Quercetin 3-O-beta-D-glucosyl-(1->2)-beta-D-glucoside + UDP-glucose <=> Quercetin 3-sophorotrioside + UDP (R06813)
Isoquercitrin + UDP-D-xylose <=> Quercetin 3-O-[beta-D-xylosyl-(1->2)-beta-D-glucoside] + UDP (R06814)
Cyanidin 3-O-glucoside + UDP-L-rhamnose <=> Cyanidin 3-O-rutinoside + UDP (R06818)
Cyanidin 3-O-rutinoside + UDP-glucose <=> Cyanidin 3-O-rutinoside 5-O-beta-D-glucoside + UDP (R06819)
Naringenin 7-O-beta-D-glucoside + UDP-L-rhamnose <=> Naringin + UDP (R06820)
Apigenin 7-O-beta-D-glucoside + UDP-L-rhamnose <=> Apigenin 7-O-neohesperidoside + UDP (R06826)
Luteolin 7-O-glucuronide + UDP-glucuronate <=> Luteolin 7-O-[beta-D-glucuronosyl-(1->2)-beta-D-glucuronide] + UDP (R06827)
Luteolin 7-O-[beta-D-glucuronosyl-(1->2)-beta-D-glucuronide] + UDP-glucuronate <=> Luteolin 7-O-[beta-D-glucuronosyl-(1->2)-beta-D-glucuronide]-4'-O-beta-D-glucuronide + UDP (R06828)
Luteolin 7-O-beta-D-glucoside + UDP-L-rhamnose <=> Scolymoside + UDP (R06829)
UDP-6-sulfoquinovose + 1,2-Diacyl-sn-glycerol <=> Sulfoquinovosyldiacylglycerol + UDP (R06867)
Trichloroethanol + UDP-glucuronate <=> Trichloroethanol glucuronide + UDP (R07106)
NDP-glucose + D-Fructose <=> NDP + Sucrose (R07256)
GDP-mannose + di-trans,poly-cis-Undecaprenyl phosphate <=> GDP + D-Mannosyl-1-phosphoundecaprenol (R07257)
UDP-N-acetyl-alpha-D-glucosamine + 6-(alpha-D-Mannosyl)-beta-D-mannosyl-R <=> UDP + 6-(2-[N-Acetyl-beta-D-glucosaminyl]-alpha-D-mannosyl)-beta-D-mannosyl-R (R07258)
UDP-N-acetyl-alpha-D-glucosamine + beta-D-Mannosyl-R <=> UDP + 4-(N-Acetyl-beta-D-glucosaminyl)-beta-D-mannosyl-R (R07259)
UDP-glucose + cis-Zeatin <=> UDP + O-beta-D-Glucopyranosyl-cis-zeatin (R07260)
NDP-glucose + Amylose <=> NDP + Amylose (R07261)
UDP-glucose + Anthocyanin <=> UDP + Anthocyanin 3'-O-beta-D-glucoside (R07266)
UDP-glucose + Isoflavone <=> UDP + Isoflavone 7-O-beta-D-glucoside (R07332)
UDP-glucose + Flavanone <=> UDP + Flavanone 7-O-beta-D-glucoside (R07333)
beta-D-Glucuronosyl-(1->4)-N-acetyl-alpha-D-glucosaminylproteoglycan + UDP-N-acetyl-alpha-D-glucosamine <=> UDP + N-Acetyl-alpha-D-glucosaminyl-(1->4)-beta-D-glucuronosyl-(1->4)-N-acetyl-alpha-D-glucosaminylproteoglycan (R07334)
UDP-glucuronate + N-Acetyl-alpha-D-glucosaminyl-(1->4)-beta-D-glucuronosylproteoglycan <=> UDP + beta-D-Glucuronosyl-(1->4)-N-acetyl-alpha-D-glucosaminyl-(1->4)-beta-D-glucuronosylproteoglycan (R07335)
UDP-glucuronate + N-Acetyl-beta-D-galactosaminyl-(1->4)-beta-D-glucuronosylproteoglycan <=> UDP + beta-D-Glucuronosyl-(1->3)-N-acetyl-beta-D-galactosaminyl-(1->4)-beta-D-glucuronosylproteoglycan (R07336)
UDP-L-rhamnose + Flavanone 7-O-beta-D-glucoside <=> UDP + Flavanone 7-O-[alpha-L-rhamnosyl-(1->2)-beta-D-glucoside] (R07337)
UDP-glucose + Flavonol <=> UDP + Flavonol 7-O-beta-D-glucoside (R07338)
UDP-glucose + Flavonol 3-O-beta-D-glucoside <=> UDP + Flavonol 3-O-beta-D-glucosyl-(1->2)-beta-D-glucoside (R07339)
UDP-glucose + Flavonol 3-O-beta-D-glucosyl-(1->2)-beta-D-glucoside <=> UDP + Flavonol 3-O-beta-D-glucosyl-(1->2)-beta-D-glucosyl-(1->2)-beta-D-glucoside (R07340)
UDP-N-acetyl-alpha-D-glucosamine + 3-beta-D-Glucuronosyl-3-beta-D-galactosyl-4-beta-D-galactosyl-O-beta-D-xylosylprotein <=> UDP + alpha-N-Acetyl-D-glucosaminyl-(1->4)-beta-D-glucuronosyl-(1->3)-beta-D-galactosyl-(1->3)-beta-D-galactosyl-(1->4)-beta-D-xylosylproteoglycan (R07397)
6-(alpha-D-Glucosaminyl)-1-phosphatidyl-1D-myo-inositol + H2O <=> 6-(alpha-D-Glucosaminyl)-1D-myo-inositol + Phosphatidate (R07398)
UDP-glucose + DIBOA <=> UDP + DIBOA-glucoside (R07426)
